Relations of Homo sapiens NUP133 in PhosphoSitePlus, through Pathway Commons

NUP133 has its phosphorylation controlled by CDK2 [PMID 16964243, 17360435, 18220336, 18669648, 18691976, 18847512 and 27 more].